# C1x-C1y:*-O1a:C1y+N1y-C1y+N1y
KEGG reaction class RC02734 (atom-type changes at the reaction centre, the different atoms and the matched atoms)

Substrate-product pairs:
  Lupanine / 17-Hydroxylupanine

Reactions:
  Lupanine + 2 Ferricytochrome c + H2O <=> 17-Hydroxylupanine + 2 Ferrocytochrome c + 2 H+ (R09938)
